Benzo(a)pyrene
Meriones unguiculatus, Comparative Toxicogenomics Database, MeSH D001564

Benzo(a)pyrene results in increased expression of protein:
- IL1B, TNF (PMID 21447443)

Interactions in context:
- beta Carotene promotes the reaction [Benzo(a)pyrene results in increased expression of IL1B protein] (PMID 21447443)
- Quercetin inhibits the reaction [Benzo(a)pyrene results in increased expression of IL1B protein] (PMID 21447443)
- Quercetin inhibits the reaction [beta Carotene promotes the reaction [Benzo(a)pyrene results in increased expression of IL1B protein]] (PMID 21447443)
- beta Carotene promotes the reaction [Benzo(a)pyrene results in increased expression of TNF protein] (PMID 21447443)
- Quercetin inhibits the reaction [Benzo(a)pyrene results in increased expression of TNF protein] (PMID 21447443)
- Quercetin inhibits the reaction [beta Carotene promotes the reaction [Benzo(a)pyrene results in increased expression of TNF protein]] (PMID 21447443)
